EC 2.5.1.30: heptaprenyl diphosphate synthase (BRENDA) (part 2 of 2)
Reaction: (2E,6E)-farnesyl diphosphate + 4 isopentenyl diphosphate = 4 diphosphate + all-trans-heptaprenyl diphosphate

Subunits:
- molecular weight of enzyme component I and enzyme component II is both about 30000 Da, gel filtration; Bacillus subtilis [Sagami 1985]
- the hybrid-type combination of component I (Bacillus subtilis) and component II (Bacillus stearothermophilus) gives distinct prenyltransferase activity. The hybrid-type enzyme catalyzes the synthesis of heptaprenyl diphosphate and shows moderate heat stability, which is between those of the natural enzymes from Bacillus subtilis and Bacillus stearothermophilus. There is no possibility of forming a hybrid between the heptaprenyl and hexaprenyl diphosphate synthases; Geobacillus stearothermophilus, Bacillus subtilis [Koike-Takeshita 1998, Nagaki 2001]
- x * 24610 (subunit 1) + x * 36172 (subunit 2), calculated from sequence; Geobacillus stearothermophilus [Koike-Takeshita 1995]
- dimer (1 * 29000 (enzyme component I) + 1 * 36000 (enzyme component II), SDS-PAGE); Bacillus subtilis [Zhang 1998]
- dimer (this enzyme is composed of two dissociable subunits that exhibit a catalytic activity only when they are associated together in the presence of a cofactor, Mg2+, and a substrate, farnesyl diphosphate. The quartz-crystal microbalance measurement reveals that farnesyl diphosphate is preferentially bound to subunit II in the presence of Mg2+, while the atomic force microscopy measurement shows that the adhesive force between the subunits is observed only in the presence of both Mg2+ and farnesyl diphosphate); Bacillus subtilis [Suzuki 2006]
- heterodimer (1 * 22000 + 1 * 36000, SDS-PAGE, the enzyme consists of a catalytic subunit (HepPPS-2) having two DDXXD motifs and a regulatory subunit (HepPPS-1) that lacks these motifs); Staphylococcus aureus [Desai 2016]
- heterodimer (1 * 29122 (GerC1) + 1 * 39516 (GerC3), GerC3 supplies the sites for the substrate binding and catalytic activity of HepPP synthase, GerC1 plays an auxiliary but essential role in enzymatic catalysis, calculated from sequence); Bacillus subtilis [Zhang 1997]

Molecular weight:
- 24610 Da (x * 24610 (subunit 1) + x * 36172 (subunit 2), calculated from sequence); Geobacillus stearothermophilus [Koike-Takeshita 1995]
- 29000 Da (1 * 29000 (enzyme component I) + 1 * 36000 (enzyme component II), SDS-PAGE); Bacillus subtilis [Zhang 1998]
- 29122 Da (1 * 29122 (GerC1) + 1 * 39516 (GerC3), GerC3 supplies the sites for the substrate binding and catalytic activity of HepPP synthase, GerC1 plays an auxiliary but essential role in enzymatic catalysis, calculated from sequence); Bacillus subtilis [Zhang 1997]
- 30000 Da (molecular weight of enzyme component I and enzyme component II is both about 30000 Da, gel filtration); Bacillus subtilis [Sagami 1985]
- 36000 Da (1 * 29000 (enzyme component I) + 1 * 36000 (enzyme component II), SDS-PAGE); Bacillus subtilis [Zhang 1998]
- 36172 Da (x * 24610 (subunit 1) + x * 36172 (subunit 2), calculated from sequence); Geobacillus stearothermophilus [Koike-Takeshita 1995]
- 39516 Da (1 * 29122 (GerC1) + 1 * 39516 (GerC3), GerC3 supplies the sites for the substrate binding and catalytic activity of HepPP synthase, GerC1 plays an auxiliary but essential role in enzymatic catalysis, calculated from sequence); Bacillus subtilis [Zhang 1997]
- 45000 Da (gel filtration); Bacillus subtilis [Takahashi 1980]

pH optimum:
- 6.5-7; Bacillus subtilis [Takahashi 1980, Sagami 1985]
- 7.5 (assay at); Staphylococcus aureus [Desai 2016]
- 7.5-9 (recombinant enzyme); Bacillus subtilis [Zhang 1998]

pH range:
- 5.5-8 (pH 5.5: about 50% of maximal activity, pH 8.0: about 50% of maximal activity); Bacillus subtilis [Takahashi 1980]

Thermal stability:
- the hybrid-type combination of component I (Bacillus subtilis) and component II (Bacillus stearothermophilus) shows moderate heat stability, which is between those of the natural enzymes from Bacillus subtilis and Bacillus stearothermophilus; Geobacillus stearothermophilus [Koike-Takeshita 1998]
- the hybrid-type combination of component I (Bacillus subtilis) and component II (Bacillus stearothermophilus) shows moderate heat stability, which is between those of the natural enzymes from Bacillus subtilis and Bacillus stearothermophilus. There is no possibility of forming a hybrid between the heptaprenyl and hexaprenyl diphosphate synthases; Bacillus subtilis [Nagaki 2001]
- 50 °C (30 min, wild-type and mutant enzymes retain almost original activity after heating); Bacillus subtilis [Zhang 1999]
- 50 °C (component II is inactivated almost completely within 5 min, component II does not lose activity within 30 min); Bacillus subtilis [Sagami 1985]

Crystal structure:
- sitting-drop vapor method; Staphylococcus aureus [Desai 2016]

Cloning:
- expression in Eschererichia coli; Staphylococcus aureus [Desai 2016]
- expression in Escherichia coli; Bacillus subtilis [Nagaki 2004]
- expression in Escherichia coli, mutant enzymes; Bacillus subtilis [Zhang 1999]
- the two subunits (subunit I and subunit II) of the HepPP synthase are overproduced in Escherichia coli cells respectively and purified. These subunits are modified with six histidines (polyhistidine) at the N-terminal; Bacillus subtilis [Suzuki 2006]
- to explore the dynamic interaction of the two dissociable components during catalysis, expression vector systems for the two structural genes, gerC1 and gerC3, are constructed separately, and the two components are overproduced in Escherichia coli cells; Bacillus subtilis [Zhang 1998]

Purification:
- partial; Bacillus subtilis [Takahashi 1980]
- separation of component I and component II; Bacillus subtilis [Sagami 1985]
- the two subunits (subunit I and subunit II) of the HepPP synthase are overproduced in Escherichia coli cells respectively and purified. These subunits are modified with six histidines (polyhistidine) at the N-terminal; Bacillus subtilis [Suzuki 2006]
- to explore the dynamic interaction of the two dissociable components during catalysis, expression vector systems for the two structural genes, gerC1 and gerC3, are constructed separately, and the two components are overproduced in Escherichia coli cells. Each component is purified homogeneously; Bacillus subtilis [Zhang 1998]

Application:
- pharmacology (the enzyme is an anti-infective drug target); Staphylococcus aureus [Desai 2016]

Names used:
- HepPP synthase; Bacillus subtilis, Geobacillus stearothermophilus [Zhang 1997, Zhang 1998, Zhang 1999, Nagaki 2004, Suzuki 2006, Zhang 2000, Koike-Takeshita 1995]
- HepPPS; Staphylococcus aureus [Desai 2016]
- HepPS; Bacillus subtilis [Hirooka 2000, Nagaki 2001]
- heptaprenyl pyrophosphate synthetase; Bacillus subtilis [Takahashi 1980]
- heptaprenylpyrophosphate synthetase; Bacillus subtilis [Sagami 1985]

References:
[Takahashi 1980] Takahashi, I.; Ogura, K.; Seto, S. Heptaprenyl pyrophosphate synthetase from Bacillus subtilis (1980), J. Biol. Chem., 255, 4539-4543.
[Sagami 1985] Sagami, I.; Fujii, H.; Koyama, T.; Ogura, K. Heptaprenylpyrophosphate synthetase from Bacillus subtilis (1985), Methods Enzymol., 110, 199-205.
[Zhang 1997] Zhang, Y.W.; Koyama, T.; Ogura, K. Two cistrons of the gerC operon of Bacillus subtilis encode the two subunits of heptaprenyl diphosphate synthase (1997), J. Bacteriol., 179, 1417-1419.
[Zhang 1998] Zhang, Y.W.; Koyama, T.; Marecak, D.M.; Prestwich, G.D.; Maki, Y.; Ogura, K. Two subunits of heptaprenyl diphosphate synthase of Bacillus subtilis form a catalytically active complex (1998), Biochemistry, 37, 13411-13420.
[Koike-Takeshita 1998] Koike-Takeshita, A.; Koyama, T.; Ogura, K. Intersubunit structure within heterodimers of medium-chain prenyl diphosphate synthases. Formation of a hybrid-type heptaprenyl diphosphate synthase (1998), J. Biochem., 124, 790-797.
[Zhang 1999] Zhang, Y.W.; Li, X.Y.; Sugawara, H.; Koyama, T. Site-directed mutagenesis of the conserved residues in component I of Bacillus subtilis heptaprenyl diphosphate synthase (1999), Biochemistry, 38, 14638-14643.
[Hirooka 2000] Hirooka, K.; Ohnuma, S.I.; Koike-Takeshita, A.; Koyama, T.; Nishino, T. Mechanism of product chain length determination for heptaprenyl diphosphate synthase from Bacillus stearothermophilus (2000), Eur. J. Biochem., 267, 4520-4528.
[Nagaki 2001] Nagaki, M.; Kimura, K.; Kimura, H.; Maki, Y.; Goto, E.; Nishino, T.; Koyama, T. Artificial substrates of medium-chain elongating enzymes, hexaprenyl- and heptaprenyl diphosphate synthases (2001), Bioorg. Med. Chem. Lett., 11, 2157-2159.
[Nagaki 2004] Nagaki, M.; Miki, Y.; Nakada, M.; Kawakami, J.; Kitahara, H.; Maki, Y.; Gotoh, Y.; Nishino, T.; Koyama, T. Substrate specificities of several prenyl chain elongating enzymes with respect to 4-methyl-4-pentenyl diphosphate (2004), Biosci. Biotechnol. Biochem., 68, 2070-2075.
[Suzuki 2006] Suzuki, T.; Zhang, Y.W.; Koyama, T.; Sasaki, D.Y.; Kurihara, K. Direct observation of substrate-enzyme complexation by surface forces measurement (2006), J. Am. Chem. Soc., 128, 15209-15214.
[Zhang 2000] Zhang, Y.W.; Li, X.Y.; Koyama, T. Chain length determination of prenyltransferases: both heteromeric subunits of medium-chain (E)-prenyl diphosphate synthase are involved in the product chain length determination (2000), Biochemistry, 39, 12717-12722.
[Koike-Takeshita 1995] Koike-Takeshita, A.; Koyama, T.; Obata, S.; Ogura, K. Molecular cloning and nucleotide sequences of the genes for two essential proteins constituting a novel enzyme system for heptaprenyl diphosphate synthesis (1995), J. Biol. Chem., 270, 18396-18400.
[Desai 2016] Desai, J.; Liu, Y.L.; Wei, H.; Liu, W.; Ko, T.P.; Guo, R.T.; Oldfield, E. Structure, function, and inhibition of Staphylococcus aureus heptaprenyl diphosphate synthase (2016), ChemMedChem, 11, 1915-1923 .